Cartoon highlighting prominent metabolic processes, proteins, and protein complexes of the plant cytosol
The Arabidopsis cytosolic proteome: the metabolic heart of the cell. Jun Ito, et al. Front Plant Sci. 2014;5:21. PMC3914213, FIGURE 1

Cartoon highlighting prominent metabolic processes, proteins, and protein complexes of the plant cytosol. Components were selected based on the proteomic data outlined in supplementary material of . The number of proteins contributing to each of these components is shown in brackets. This information was obtained from Plant Metabolic Network resource () and from MapMan pathway dataset for Arabidopsis (). Collectively, over 2,600 proteins can be assigned to the Arabidopsis cytosol when considering proteomics studies, localization with fluorescent proteins and functional curation.

Automatic matches of the figure's words to Homo sapiens gene names (unchecked): TUBAL3, TUBG1, TUBB2A, TUBA1A, TUBB4A, ACTG1, TUBA1C, TUBG2, TUBB6, ACTG2, TUBA3C, TUBA8, TUBB4B, TUBB1, TUBA3D, TUBA1B, TUBB2B, TUBB3, TUBA4A, TUBB, ACTB, ACTA1, ACTC1, TUBE1, ACTA2, SLTM, TUBA3E, TUBD1
